Schematic diagram showing chondrocyte stages in the growth plate during development and selected signals that regulate these processes, including PTHrP, IHH, WNTs, FGFs, BMP and TGFB, IGF1 and IGF2
The Emerging Role of Glucose Metabolism in Cartilage Development. Judith M. Hollander, et al. Curr Osteoporos Rep. ;17(2):59-69. PMC7716749, F1

(A) Schematic diagram showing chondrocyte stages in the growth plate during development and selected signals that regulate these processes, including PTHrP, IHH, WNTs, FGFs, BMP and TGFβ, IGF1 and IGF2. Wnts have pleiotropic effects on chondrocyte development and are not illustrated here. PTHrP, parathyroid hormone-related peptide; IHH, Indian hedgehog; IGF, insulin-like growth factor; BMP2, bone morphogenetic protein 2; TGFβ, transforming growth factor β. (B) Pathways of glucose metabolism. Glucose is transported into the cells by GLUTs and converted to G6P. G6P can be utilized by multiple pathways, including glycolysis, oxidative phosphorylation, the pentose phosphate pathway, glycogen synthesis, and GAG synthesis. Two shuttles are typically used to transfer electrons associated with NADH from the cytosol to the mitochondria for the ETC to produce ATP. One is the malate-aspartate shuttle, and the other is the glycerol phosphate shuttle, although a key enzyme in the glycerol phosphate shuttle, G3PDH, is not present in chondrocytes (indicated by *). G1P, glucose 1-phosphate; G6P, glucose 6-phosphate; F6P, fructose 6-phosphate; G3P, glyceraldehyde 3-phosphate; Gly3P, glycerol 3-phosphate; DHAP, dihydroxyacetone phosphate; PEP, phosphoenolpyruvate; OAA, oxaloacetate; HK, hexokinase; GS, glycogen synthase; GSK3, glycogen synthase kinase 3; GP, glycogen phosphorylase; PFK, phosphofructokinase; GAPDH, glyderaldehyde 3-phosphate dehydrogenase; G3PDH, glycerol 3-phosphate dehydrogenase; PK, pyruvate kinase; LDH, lactate dehydrogenase; PDH, pyruvate dehydrogenase; SDH, succinate dehydrogenase; HOAD, β-hydroxyacyl-CoA dehydrogenase; ECM, extracellular matrix; GAG, glycosaminoglycan; ETC, electron transport chain

Possible Homo sapiens genes, matched automatically to the figure's text: G6PD, FGF2, GAPDH, BMP2, IHH, IGF1, IGF2
